Text mining of the figure suggests these Homo sapiens genes: IKBKB, NFKB1, MAPK14, MAPK13, CHUK, MAPK12, MAPK11, TERF2IP, TERT, PPM1D

Caption: NF-κB signaling pathway constitutes a family of transcription factors that are stimulated by pro-inflammatory cytokines or ligands. The activated NF-κB molecules trigger the expression of target genes which induce destruction of the articular joint, leading to OA progression [].
Paper: The pathogenic role of connective tissue growth factor in osteoarthritis. Min Tu, et al. Biosci Rep. 2019 Jul 31;39(7):BSR20191374. PMC6639465, F3
Pathway figure: Pathogenic role of connective tissue growth factor in osteoarthritis
